# Anthramycin (USAN)
KEGG drug D02952
Also called: Antramycin (INN)

## Properties
- Formula: C16H17N3O4
- Exact mass: 315.1219
- Mol weight: 315.32

## Efficacy
- Antineoplastic

## Cross-references
- CAS: 4803-27-4
- PubChem: 17397109
- ChEBI: 40699
- LigandBox: D02952
- J-GLOBAL: J3.719B
